MNXR164746: reaction in the MetaNetX namespace

Reaction: 3-amino-5-hydroxybenzoyl-[ansatrienin PKS] (MNXM1089664) + 6 malonyl-CoA (MNXM1106093) + 2 (S)-methylmalonyl-CoA (MNXM1107904) + 17 H(+) (MNXM1) + 9 NADPH (MNXM738702) = 8 CO2 (MNXM13) + 9 NADP(+) (MNXM5) + 8 CoA (MNXM727276) + nonaketide-[ansatrienin PKS] (MNXM743963) + 5 H2O (WATER)
Mass and charge balanced.
Compounds:
- 3-amino-5-hydroxybenzoyl-[ansatrienin PKS] (MNXM1089664; metacycM:Amino-Hydroxybenzoyl-Ansatrienin-PKS), C21H30N4O10PS*2, charge -1, SMILES [*]N[C@@H](COP(=O)([O-])OCC(C)(C)[C@@H](O)C(=O)NCCC(=O)NCCSC(=O)C1=CC(O)=CC(N)=C1)C([*])=O
- malonyl-CoA (MNXM1106093; chebi:57384), C24H33N7O19P3S, charge -5, SMILES CC(C)(COP(=O)([O-])OP(=O)([O-])OC[C@H]1O[C@@H](N2C=NC3=C2N=CN=C3N)[C@H](O)[C@@H]1OP(=O)([O-])[O-])[C@@H](O)C(=O)NCCC(=O)NCCSC(=O)CC(=O)[O-]
- (S)-methylmalonyl-CoA (MNXM1107904; chebi:57327), C25H35N7O19P3S, charge -5, SMILES C[C@@H](C(=O)[O-])C(=O)SCCNC(=O)CCNC(=O)[C@H](O)C(C)(C)COP(=O)([O-])OP(=O)([O-])OC[C@H]1O[C@@H](N2C=NC3=C2N=CN=C3N)[C@H](O)[C@@H]1OP(=O)([O-])[O-]
- H(+) (MNXM1; mnx:PROTON), H, charge 1, SMILES [H+]
- NADPH (MNXM738702; chebi:57783), C21H26N7O17P3, charge -4, SMILES NC(=O)C1=CN([C@@H]2O[C@H](COP(=O)([O-])OP(=O)([O-])OC[C@H]3O[C@@H](N4C=NC5=C4N=CN=C5N)[C@H](OP(=O)([O-])[O-])[C@@H]3O)[C@@H](O)[C@H]2O)C=CC1
- CO2 (MNXM13; chebi:16526), CO2, charge 0, SMILES O=C=O
- NADP(+) (MNXM5; chebi:58349), C21H25N7O17P3, charge -3, SMILES NC(=O)C1=CC=C[N+]([C@@H]2O[C@H](COP(=O)([O-])OP(=O)([O-])OC[C@H]3O[C@@H](N4C=NC5=C4N=CN=C5N)[C@H](OP(=O)([O-])[O-])[C@@H]3O)[C@@H](O)[C@H]2O)=C1
- CoA (MNXM727276; chebi:57287), C21H32N7O16P3S, charge -4, SMILES CC(C)(COP(=O)([O-])OP(=O)([O-])OC[C@H]1O[C@@H](N2C=NC3=C2N=CN=C3N)[C@H](O)[C@@H]1OP(=O)([O-])[O-])[C@@H](O)C(=O)NCCC(=O)NCCS
- nonaketide-[ansatrienin PKS] (MNXM743963; metacycM:Nonaketide-Ansatrienin-PKS), C39H58N4O13PS*2, charge -1, SMILES [*]N[C@@H](COP(=O)([O-])OCC(C)(C)[C@@H](O)C(=O)NCCC(=O)NCCSC(=O)C[C@@H](O)/C=C/C=C/C=C/C[C@H](O)[C@H](C)[C@@H](O)/C(C)=C/CCC1=CC(O)=CC(N)=C1)C([*])=O
- H2O (WATER; mnx:WATER), H2O, charge 0, SMILES [H]O[H]
EC numbers: 2.3.1.M77

The same reaction in each source database:
- MetaCyc RXN-20327: 3-amino-5-hydroxybenzoyl-[ansatrienin PKS] + 2 (S)-methylmalonyl-CoA + 6 malonyl-CoA + 9 NADPH + 17 H+ => nonaketide-[ansatrienin PKS] + 8 coenzyme A + 9 NADP+ + 8 CO2 + 5 H2O
